Organism: Salmonella typhimurium (strain LT2 / SGSC1412 / ATCC 700720)

Sub-pathway: D-xylulose 5-phosphate from L-ascorbate
Step 1 of 4: Probable L-ascorbate-6-phosphate lactonase UlaG, gene ulaG (STM4382), UniProt Q7CP92, EC 3.1.1.-
  L-ascorbate 6-phosphate + H2O = 3-dehydro-L-gulonate 6-phosphate [RHEA:28803]
  Cofactors: a divalent metal cation
  Location: Cytoplasm
  Evidence for the pathway: by sequence model
Step 2 of 4: 3-keto-L-gulonate-6-phosphate decarboxylase UlaD, gene ulaD (STM4386), UniProt Q8ZK87, EC 4.1.1.85
  3-dehydro-L-gulonate 6-phosphate + H(+) = L-xylulose 5-phosphate + CO2 [RHEA:14353]
  Cofactors: Mg(2+)
  Function: Catalyzes the decarboxylation of 3-keto-L-gulonate-6-P into L-xylulose-5-P. Is involved in the anaerobic L-ascorbate utilization.
  Evidence for the pathway: by sequence model
Step 3 of 4: L-ribulose-5-phosphate 3-epimerase UlaE, gene ulaE (STM4387), UniProt Q8ZK86, EC 5.1.3.22
  L-ribulose 5-phosphate = L-xylulose 5-phosphate [RHEA:18497]
  Function: Catalyzes the isomerization of L-xylulose-5-phosphate to L-ribulose-5-phosphate. Is involved in the anaerobic L-ascorbate utilization.
  Evidence for the pathway: by sequence model
Step 4 of 4: L-ribulose-5-phosphate 4-epimerase UlaF, gene ulaF (STM4388), UniProt Q8ZK85, EC 5.1.3.4
  L-ribulose 5-phosphate = D-xylulose 5-phosphate [RHEA:22368]
  Cofactors: Zn(2+)
  Evidence for the pathway: by sequence model

Pathway: L-ascorbate degradation (cofactor degradation) in Salmonella typhimurium (strain LT2 / SGSC1412 / ATCC 700720).
